# MSL complex

Organism: Homo sapiens

## Subunits
KAT8 regulatory NSL complex subunit 1 (KANSL1, UniProt Q7Z3B3). As part of the NSL complex it is involved in acetylation of nucleosomal histone H4 on several lysine residues and therefore may be involved in the regulation of transcription.
E3 ubiquitin-protein ligase MSL2 (MSL2, UniProt Q9HCI7), EC 6.3.2.-. Component of histone acetyltransferase complex responsible for the majority of histone H4 acetylation at lysine 16 which is implicated in the formation of higher-order chromatin structure. Acts as an E3 ubiquitin ligase that promotes monoubiquitination of histone H2B at 'Lys-35' (H2BK34Ub), but not that of H2A. This activity is greatly enhanced by heterodimerization with MSL1. H2B ubiquitination in turn stimulates histine H3 methylation at 'Lys-4' (H3K4me) and 'Lys-79' (H3K79me) and leads to gene activation, including that of HOXA9 and MEIS1.
Male-specific lethal 3 homolog (MSL3, UniProt Q8N5Y2). May be involved in chromatin remodeling and transcriptional regulation. May have a role in X inactivation. Component of the MSL complex which is responsible for the majority of histone H4 acetylation at 'Lys-16' which is implicated in the formation of higher-order chromatin structure. Specifically recognizes histone H4 monomethylated at 'Lys-20' (H4K20Me1) in a DNA-dependent manner and is proposed to be involved in chromosomal targeting of the MSL complex.
Histone acetyltransferase KAT8 (KAT8, UniProt Q9H7Z6), EC 2.3.1.48. Histone acetyltransferase which may be involved in transcriptional activation. May influence the function of ATM. As part of the MSL complex it is involved in acetylation of nucleosomal histone H4 producing specifically H4K16ac. As part of the NSL complex it may be involved in acetylation of nucleosomal histone H4 on several lysine residues. That activity is less specific than the one of the MSL complex.